SOCS Proteins in Immunity, Inflammatory Diseases, and Immune-Related Cancer
SOCS Proteins in Immunity, Inflammatory Diseases, and Immune-Related Cancer. Mohamed Luban Sobah, et al. Front Med (Lausanne). 2021;8:727987. PMC8481645, F1

Cytokine signaling via the JAK/STAT pathway and its regulation by SOCS proteins. Schematic representation of a cytokine (pink) binding to the extracellular portion of its cognate cytokine receptor (CytoR—gray), to cause activation of associated intracellular Janus kinases (JAK—blue), which mediate phosphorylation (P—purple) of tyrosine residues found on components of the receptor complex. These form docking sites for signal transducer and activator of transcription proteins (STAT—green), which also undergo phosphorylation to form STAT dimers. These translocate into the nucleus to activate transcription of target genes encoding effector proteins (orange) as well as SOCS proteins (red) that provide negative feedback regulation.
